MNXR193303: 3-hydroxyacyl-[acyl-carrier-protein] dehydratase

Reaction: a (3R)-3-hydroxy-9-methyldecanoyl-[acp] (MNXM1133877) = a (2E)-9-methyldec-2-enoyl-[acp] (MNXM1133938) + H2O (WATER)
Mass and charge balanced.
EC numbers: 4.2.1.59 (3-hydroxyacyl-[acyl-carrier-protein] dehydratase)

The same reaction in each source database:
- MetaCyc RXN-21656: a (3R)-3-hydroxy-9-methyldecanoyl-[acp] => a (2E)-9-methyldec-2-enoyl-[acp] + H2O
